Chorismate biosynthesis in Chloroflexus aggregans (strain MD-66 / DSM 9485)

Class: Metabolic intermediate biosynthesis

Sub-pathway: chorismate from D-erythrose 4-phosphate and phosphoenolpyruvate
Step 6 of 7: 3-phosphoshikimate 1-carboxyvinyltransferase, gene aroA (Cagg_0117), UniProt B8GC95, EC 2.5.1.19
  3-phosphoshikimate + phosphoenolpyruvate => 5-O-(1-carboxyvinyl)-3-phosphoshikimate + phosphate [RHEA:21256]
  Location: Cytoplasm
  Function: Catalyzes the transfer of the enolpyruvyl moiety of phosphoenolpyruvate (PEP) to the 5-hydroxyl of shikimate-3-phosphate (S3P) to produce enolpyruvyl shikimate-3-phosphate and inorganic phosphate.
  Evidence for the pathway: by sequence model
Step 7 of 7: Chorismate synthase, gene aroC (Cagg_3801), UniProt B8GB37, EC 4.2.3.5
  5-O-(1-carboxyvinyl)-3-phosphoshikimate = chorismate + phosphate [RHEA:21020]
  Cofactors: FMNH2
  Evidence for the pathway: by sequence model
